Polypeptide chain elongation in Saccharomyces cerevisiae (strain ATCC 204508 / S288c) (Baker's yeast)

Class: Protein biosynthesis

Member: Elongation factor 1-gamma 1, gene CAM1 (YPL048W), UniProt P29547
  Location: Cytoplasm. Nucleus
  Function: Subunit of the eukaryotic elongation factor 1 complex (eEF1). Probably plays a role in anchoring the complex to other cellular components. May be involved in transcriptional regulation of MXR1.
Member: Elongation factor 1-beta, gene EFB1 (YAL003W), UniProt P32471
  Function: Catalytic subunit of the guanine nucleotide exchange factor (GEF) (eEF1B subcomplex) of the eukaryotic elongation factor 1 complex (eEF1). Stimulates the exchange of GDP for GTP on elongation factor 1A (eEF1A), probably by displacing GDP from the nucleotide binding pocket in eEF1A. The 30-fold higher concentration of GTP compared to GDP in cells favors the formation of eEF1A-GTP, which rapidly forms a ternary complex with aminoacyl-tRNA that in turn displaces eEF1B from the complex.
Member: Elongation factor 2, gene EFT1 (YOR133W), UniProt P32324, EC 3.6.5.-
  GTP + H2O => GDP + phosphate + H(+) [RHEA:19669] PMID:16950777, PMID:29069440
  Regulation: Inhibited by fusidic acid and sordarin, which prevent the release of eEF2 from the ribosome after the translocation step (PubMed:12692531, PubMed:14976550, PubMed:17082187, PubMed:9452424). While fusidic acid acts on all eukaryotic eEF2, sordarin specifically binds and inhibits only selected fungal eEF2 (PubMed:17082187, PubMed:9452424).
  Location: Cytoplasm
  Function: Catalyzes the GTP-dependent ribosomal translocation step during translation elongation (PubMed:14976550, PubMed:16950777, PubMed:17082187, PubMed:29069440). During this step, the ribosome changes from the pre-translocational (PRE) to the post-translocational (POST) state as the newly formed A-site-bound peptidyl-tRNA and P-site-bound deacylated tRNA move to the P and E sites, respectively (PubMed:14976550, PubMed:16950777, PubMed:17082187). Catalyzes the coordinated movement of the two tRNA molecules, the mRNA and conformational changes in the ribosome (PubMed:14976550, PubMed:16950777, PubMed:17082187).
  Evidence for the pathway: curator inference
Member: Elongation factor 3B, gene HEF3 (YNL014W), UniProt P53978, EC 3.6.4.-
  ATP + H2O = ADP + phosphate + H(+) [RHEA:13065] PMID:9544245
  Location: Cytoplasm
  Evidence for the pathway: curator inference
Member: Elongation factor G, mitochondrial, gene MEF1 (YLR069C), UniProt P25039
  Location: Mitochondrion
  Function: Mitochondrial GTPase that catalyzes the GTP-dependent ribosomal translocation step during translation elongation. During this step, the ribosome changes from the pre-translocational (PRE) to the post-translocational (POST) state as the newly formed A-site-bound peptidyl-tRNA and P-site-bound deacylated tRNA move to the P and E sites, respectively. Catalyzes the coordinated movement of the two tRNA molecules, the mRNA and conformational changes in the ribosome.
  Evidence for the pathway: by sequence model
Member: Elongation factor 1-alpha, gene TEF1 (YPR080W), UniProt P02994
  Regulation: Inhibited by narciclasine.
  Location: Cytoplasm. Cytoplasm, cytoskeleton
  Function: GTP-binding component of the eukaryotic elongation factor 1 complex (eEF1). In its active GTP-bound form, binds to and delivers aminoacyl-tRNA to the A-site of ribosomes during protein biosynthesis. In the presence of a correct codon-anticodon match between the aminoacyl-tRNA and the A-site codon of the ribosome-bound mRNA, the ribosome acts as a GTPase activator and the GTP is hydrolyzed. The inactive GDP-bound form leaves the ribosome and must be recycled by its guanine nucleotide exchange factor (GEF) (eEF1B subcomplex) before binding another molecule of aminoacyl-tRNA. Required for nuclear export of aminoacyl-tRNAs. May also be involved in translational quality control by targeting cotranslationally damaged proteins to the proteasome. Also exhibits actin filament-binding and -bundling activities and is involved in cytoskeleton organization. Plays a role as a negative regulator of GCN2 kinase activity by inhibiting GCN2-mediated eIF-2-alpha phosphorylation in amino acid-repleted cells (PubMed:21849502).
Member: Elongation factor 1-gamma 2, gene TEF4 (YKL081W), UniProt P36008
  Location: Cytoplasm
  Function: Subunit of the eukaryotic elongation factor 1 complex (eEF1). Probably plays a role in anchoring the complex to other cellular components (By similarity).
Member: Elongation factor Tu, mitochondrial, gene TUF1 (YOR187W), UniProt P02992, EC 3.6.5.3
  GTP + H2O => GDP + phosphate + H(+) [RHEA:19669] PMID:3301847
  Location: Mitochondrion matrix
  Function: G protein that, in its active GTP-bound form, binds to and delivers aminoacyl-tRNA to the A-site of mitochondrial ribosomes during protein biosynthesis (PubMed:3905388, PubMed:3301847). Participates in mitochondrial translation (PubMed:3905388, PubMed:3301847). In the presence of a correct codon-anticodon match between the aminoacyl-tRNA and the A-site codon of the ribosome-bound mRNA, the ribosome acts as a GTPase activator and the GTP is hydrolyzed. The inactive GDP-bound form leaves the ribosome and must be recycled before binding another molecule of aminoacyl-tRNA (PubMed:3905388). Has a higher affinity for GTP than GDP and may therefore recycle independently of a GEF (guanyl-nucleotide exchange factor) protein (PubMed:3301847, PubMed:15695360).
  Evidence for the pathway: experimental (PMID:3301847)
Member: Elongation factor 3A, gene YEF3 (YLR249W), UniProt P16521, EC 3.6.4.-
  ATP + H2O = ADP + phosphate + H(+) [RHEA:13065] PMID:29300771, PMID:6456269, PMID:7657623, PMID:7957240, PMID:8599608
  Regulation: Inhibited by the translational inhibitors neomycin and alpha-sarcin, which suppress the ATPase activity.
  Location: Cytoplasm, cytosol
  Evidence for the pathway: experimental (PMID:29300771, PMID:36948349, PMID:6456269, PMID:7657623, PMID:8599608, PMID:9705146)
